# prkA

Organism: Bacillus subtilis 168
Source: DBTBS 4.1

Genes
Genes Synonyms Direction Genome position Function COG ID
prkA
+ 973156..975051 COG2766T

Operon evidence: Genome analysis
Reference: Fischer C, et al. (1996)

Promoters

Binding factor Regulation Location Absolute position Binding seq.(cis-element) Experimental evidence
SigE Promoter -38:+7 973070..973114 CAAAGCATGTATCACGAGATGGCGGCATAGATTGTATCAAAGTAC Eichenberger P, et al. (2003): AR, 5'-RACE-PCR

Terminator

Terminator sequence Absolute position Position from stop codon Free energy [kcal/mol] Downstream of
AACGTGACCCGTCCGAATAGGGCGGGTTATTTTGTCCCATTTTC
     >>>>>>>>>     <<<<<<<<<
975059..975081
8..30
-19.2
prkA
